L-methionine biosynthesis via de novo pathway in Burkholderia ambifaria (strain ATCC BAA-244 / DSM 16087 / CCUG 44356 / LMG 19182 / AMMD) (Burkholderia cepacia (strain AMMD))

Class: Amino-acid biosynthesis

Sub-pathway: L-methionine from L-homocysteine (MetE route)
Step 1 of 1: 5-methyltetrahydropteroyltriglutamate--homocysteine methyltransferase, gene metE (Bamb_4646), UniProt Q0B6M7, EC 2.1.1.14
  5-methyltetrahydropteroyltri-L-glutamate + L-homocysteine = tetrahydropteroyltri-L-glutamate + L-methionine [RHEA:21196]
  Cofactors: Zn(2+)
  Evidence for the pathway: by sequence model

Sub-pathway: O-succinyl-L-homoserine from L-homoserine
Step 1 of 1: Homoserine O-succinyltransferase, gene metXS (Bamb_3154), UniProt Q0BAW3, EC 2.3.1.46
  L-homoserine + succinyl-CoA = O-succinyl-L-homoserine + CoA [RHEA:22008]
  Location: Cytoplasm
  Evidence for the pathway: by sequence model
